Itga8 (MGI:MGI:109442)
Organism: Mus musculus
Type: Gene Ontology causal activity model

Annotated activities:
- Itga8 acts causally upstream of or within inner ear morphogenesis [mutant phenotype: PMID 10742111]
- Itga8 acts causally upstream of or within metanephros development (results in development of metanephros) [mutant phenotype: PMID 17537792]
- Itga8 acts causally upstream of or within cell projection organization [mutant phenotype: PMID 10742111]
- Itga8 acts causally upstream of or within extracellular matrix organization [mutant phenotype: PMID 10742111]
- Itga8 acts causally upstream of or within positive regulation of transforming growth factor beta receptor signaling pathway [genetic interaction: PMID 17537792]
- Itga8 acts causally upstream of or within memory [mutant phenotype: PMID 12904471]
Other statements:
- Itga8 (located in apical part of cell) [direct assay: PMID 10742111]